SynGO synapse annotation of Rps12
Organism: Mus musculus
Type: Gene Ontology causal activity model
Rationale: 18/5/2018 Pim rule: NAS_CPLX_1 rationale: Ribosomes are present in the axonal compartment (Fig.1, RL22 used as marker protein using the RiboTag mouse line; electron and fluorescence microscopy) and protein translation is shown to occur in this compartment (PMID:27321671). RS12 is a generally accepted constituent of the ribosome. No functions of RS12 are known independent from the ribosomal complex. Inference to term "translation (GO:0006412)" occurs_in "presynapse (GO:0098793)" is trivial. C_ref CC: SynGO ID #1681 ("presynaptic ribosome") P_inf CC: SynGO ID #3206 P_inf CC additional: - Distler et al.(2014), PMID:25211037, Table S1, prep:synapse Complex membership: RS12 protein is a fixed member of the 40S ribosomal subunit complex. - Shown in crystal structure (PMID:28138070, see Fig.1, name: es12) - GO annotations to "structural constituent of ribosome (GO:0003735)" (ISO and IEA). Experimental description: "In-depth protein profiling of the postsynaptic density from mouse hippocampus using data-independent acquisition proteomics."
Gene products: Rps12

Annotated activities:
1. activity of Rps12 [author statement without traceable support: PMID 25211037]
   part of: translation at presynapse [PMID 25211037]